A schematic diagram for the hedgehog (HH) signaling pathway
Mammary stem cells, self-renewal pathways, and carcinogenesis. Suling Liu, et al. Breast Cancer Res. 2005;7(3):86-95. PMC1143566, F2

A schematic diagram for the hedgehog (HH) signaling pathway. Ligands, such as Sonic Hedgehog (Shh), Indian Hedgehog (Ihh), and Desert Hedgehog (Dhh), are secreted by signaling cells and bind the transmembrane receptor patched (Ptch) in HH responding cells. In the absence of ligands, Ptch binds to Smoothened (Smo) and blocks Smo's function, whereas this inhibition is relieved in the presence of ligands, and Smo initiates a signaling cascade that results in the release of transcription factors Glis from cytoplasmic proteins fused (Fu) and suppressor of fused (SuFu). In the inactive situation, SuFu prevents Glis from translocating to the nucleus; in the active situation, Fu inhibits SuFu and Glis are released. Gli proteins translocate into the nucleus and control target gene transcription. The red lines and the agents in red show the inhibitors of this pathway with potential therapeutic value.

Candidate Homo sapiens genes, from OCR of the figure and alias matching: DHH, IHH, SHH, SMO, SUFU
Candidate Mus musculus genes, from OCR of the figure and alias matching: Dhh, Ihh, Shh, Smo, Sufu
